ACSS2 (acyl-CoA synthetase short-chain family member 2)
Signalling relations curated in SPIKE. Organism: Homo sapiens.

Interacts with: UPF1 (Y2H) [PMID 15231747, 17145710]